# KLC2 (kinesin light chain 2)

Organism: Homo sapiens
Source: PhosphoSitePlus regulatory sites

Modified sites with a known effect (2):
- S545 phosphorylation: GSLRRSGsFGKLRDA | function: molecular association, regulation | protein binding: 14-3-3 beta (induced) | note: mutation of this site prevents 14-3-3 binding (pan-14-3-3 antibody) | PMID 21725060
- S582 phosphorylation: PRMKRASsLNFLNKS | function: molecular association, regulation | protein binding: 14-3-3 beta (induced) | note: mutation of this site prevents 14-3-3 binding (pan-14-3-3 antibody) | PMID 21725060

Protein type: Microtubule-binding; Motor
UniProt: Q9H0B6
